Reaction: GDP + (Gal)4 (GalNAc)1 (Glc)1 (GlcNAc)2 (LFuc)2 (Cer)1 = GDP-L-fucose + (Gal)4 (GalNAc)1 (Glc)1 (GlcNAc)2 (LFuc)1 (Cer)1
Not balanced or not checked.
Compounds:
- GDP (MNXM1103285; chebi:58189), C10H12N5O11P2, charge -3, SMILES NC1=NC2=C(N=CN2[C@@H]2O[C@H](COP(=O)([O-])OP(=O)([O-])[O-])[C@@H](O)[C@H]2O)C(=O)N1
- (Gal)4 (GalNAc)1 (Glc)1 (GlcNAc)2 (LFuc)2 (Cer)1 (MNXM163982; biggM:fucgalacgalfucgalacglcgal14acglcgalgluside_cho)
- GDP-L-fucose (MNXM1364175; chebi:17009), C16H25N5O15P2, charge 0, SMILES C[C@@H]1OC(OP(=O)(O)OP(=O)(O)OC[C@H]2O[C@@H](N3C=NC4=C3N=C(N)NC4=O)[C@H](O)[C@@H]2O)[C@@H](O)[C@H](O)[C@@H]1O
- (Gal)4 (GalNAc)1 (Glc)1 (GlcNAc)2 (LFuc)1 (Cer)1 (MNXM163981; biggM:galacgalfucgalacglcgal14acglcgalgluside_cho)

The same reaction in each source database:
- BiGG: GDP C10H12N5O11P2 + H+ + (Gal)4 (GalNAc)1 (Glc)1 (GlcNAc)2 (LFuc)2 (Cer)1 = GDP-L-fucose + (Gal)4 (GalNAc)1 (Glc)1 (GlcNAc)2 (LFuc)1 (Cer)1

Names: Galactoside 2-alpha-L-fucosyltransferase 1

Source identifiers: BiGG FUT17g_cho
MetaNetX MNXR99730
